OXSR1 (Homo sapiens): relations recorded in HumanCyc
The pairs below are inferred automatically from reactions and complexes. Any citations are for those, not for the pair itself.

OXSR1 catalyses a step that follows the step catalysed by OGA [PMID 11788610].